TCOF1 (Treacher Collins-Franceschetti syndrome 1)
Signalling relations curated in SPIKE. Organism: Homo sapiens.

Upstream: ATM regulates (effect not stated) TCOF1 by phosphorylation [Matsuoka 2007, PMID 17525332]
Interacts with: PCNA (IP) [PMID 16189514]; ARRB2 (IP) [PMID 17353931]; TTC4 (Y2H) [PMID 17145710]; ARRB1 (IP) [PMID 17353931]